Organism: Pseudomonas aeruginosa PAO1
Location: Cytoplasmic Membrane
General function: peptidoglycan biosynthetic process
Specific function: lytic transglycosylase activity

Gene Ontology
Function: lytic transglycosylase activity
Process: peptidoglycan biosynthetic process

Protein: soluble lytic transglycosylase B membrane-bound lytic transglycosylase (sltB1, PA4001); also called mltB2